Caption: Anti-platelet therapies for AAA in the preclinical stage. Adhesion proteins/receptors on the surface of platelets that can bind to other cells or the extracellular matrix include the integrin family (e.g., α2β1, αIIbβ3), the immunoglobulin superfamily (e.g., GPVI), the leucinerich repeat family (e.g., GPIb-IX-V complex), the G-proteincoupled receptors (PAR-1, PAR-4, P2Y1, P2Y12, and TxA2), and the C-type lectin receptor family (e.g., P-selectin). Some of these receptors are involved in the progression of AAA, while others remain unexplored. Aspirin irreversibly inhibits platelet COX-1, blocks TxA2 production in platelets, and decreases platelet aggregation. P2Y12 receptors are crucial for the platelet activation potentiated by agonists, including ADP, collagen, vWF, and TxA2. P2Y12 receptor antagonists, such as clopidogrel and ticagrelor, inhibit platelet activation by irreversibly binding to P2Y12 receptors and blocking the ADP-dependent pathway. Integrin αIIbβ3 is expressed at high levels in platelets. Upon agonist stimulation, it switches from a low- to high-affinity state for fibrinogen and other ligands, leading to integrin clustering and activating outside-in signaling, which drives platelet aggregation and thrombus consolidation. The illustration elements are from Biorender (https://biorender.com/) (accessed on 30 June 2022; Agreement number: YE243UYYGR).
Paper: The Detrimental Role of Intraluminal Thrombus Outweighs Protective Advantage in Abdominal Aortic Aneurysm Pathogenesis: The Implications for the Anti-Platelet Therapy. Xiaoying Ma, et al. Biomolecules. 2022 Jul;12(7):942. PMC9313225, F3
Pathway figure: Detrimental Role of Intraluminal Thrombus Outweighs Protective Advantage in Abdominal Aortic Aneurysm Pathogenesis: The Implications for the Anti-Platelet Therapy
